Thermodynamics of the reactions of carnitine O-palmitoyltransferase (EC 2.3.1.21), NIST TECRDB

palmitoyl-CoA(aq) + L-carnitine(aq) = CoA(aq) + L-palmitoylcarnitine(aq)
  Norum K.R.; Biochim. Biophys. Acta; 89 95 (1964). Method: spectrophotometry and radioactivity. Buffer: Tris (0.01 mol dm-3).
  - K' 0.5, T 310.15 K, pH 7.5, rating B